L-valine biosynthesis in Rhizorhabdus wittichii (strain DSM 6014 / CCUG 31198 / JCM 15750 / NBRC 105917 / EY 4224 / RW1) (Sphingomonas wittichii)

Class: Amino-acid biosynthesis

Sub-pathway: L-valine from pyruvate
Step 2 of 4: Ketol-acid reductoisomerase (NADP(+)), gene ilvC (Swit_0611), UniProt A5V3W3, EC 1.1.1.86
  (2R)-2,3-dihydroxy-3-methylbutanoate + NADP(+) = (2S)-2-acetolactate + NADPH + H(+) [RHEA:22068]
  (2R,3R)-2,3-dihydroxy-3-methylpentanoate + NADP(+) = (S)-2-ethyl-2-hydroxy-3-oxobutanoate + NADPH + H(+) [RHEA:13493]
  Cofactors: Mg(2+)
  Function: Involved in the biosynthesis of branched-chain amino acids (BCAA). Catalyzes an alkyl-migration followed by a ketol-acid reduction of (S)-2-acetolactate (S2AL) to yield (R)-2,3-dihydroxy-isovalerate. In the isomerase reaction, S2AL is rearranged via a Mg-dependent methyl migration to produce 3-hydroxy-3-methyl-2-ketobutyrate (HMKB). In the reductase reaction, this 2-ketoacid undergoes a metal-dependent reduction by NADPH to yield (R)-2,3-dihydroxy-isovalerate.
  Evidence for the pathway: by sequence model
